tRNA(Ala) (cpd11906) in ModelSEED biochemistry

formula C10H12N5O3R, charge 0, mass 251.0

KEGG C01635; BiGG trnaala

Formed in:
- 4.2 ATP + 0.05 L-Lysyl-tRNA + 0.13 L-Alanyl-tRNA + 0.07 L-Leucyl-tRNA + 0.03 L-Arginyl-tRNA + 0.04 Gln-tRNA(Gln) + 0.2 Glycyl-tRNA(Gly) + 0.02 L-Methionyl-tRNA + 0.04 L-Seryl-tRNA(Ser) + 0.08 L-Valyl-tRNA(Val) + 0.04 L-Prolyl-tRNA(Pro) + 0.02 L-Tyrosyl-tRNA(Tyr) + 0.04 L-Aspartyl-tRNA(Asp) + 0.04 L-Glutamyl-tRNA-Glu + 0.01 L-Histidyl-tRNA(His) + 0.05 L-Threonyl-tRNA(Thr) + 0.02 L-Cysteinyl-tRNA(Cys) + 0.05 L-Isoleucyl-tRNA(Ile) + 0.04 Asn-tRNA(Asn) + 0.02 L-Phenylalanyl-tRNA(Phe) + 0.01 L-Tryptophanyl-tRNA(Trp) <=> 4.2 ADP + 4.2 Phosphate + 0.0988 Protein + 0.02 tRNA(Tyr) + 0.13 tRNA(Ala) + 0.03 tRNA(Arg) + 0.04 tRNA(Asn) + 0.04 tRNA(Asp) + 0.02 tRNA(Cys) + 0.04 tRNA(Gln) + 0.04 tRNA-Glu + 0.2 tRNA(Gly) + 0.01 tRNA(His) + 0.05 tRNA(Ile) + 0.07 tRNA(Leu) + 0.05 tRNA(Lys) + 0.02 tRNA(Met) + 0.02 tRNA(Phe) + 0.04 tRNA(Pro) + 0.04 tRNA(Ser) + 0.05 tRNA(Thr) + 0.01 tRNA(Trp) + 0.08 tRNA(Val) (rxn12192)
- 19974 H2O + 19944 GTP + 1083 L-Alanyl-tRNA + 777 L-Leucyl-tRNA + 449 L-Arginyl-tRNA + 524 Gln-tRNA(Gln) + 934 Glycyl-tRNA(Gly) + 257 L-Methionyl-tRNA + 598 L-Seryl-tRNA(Ser) + 596 L-Valyl-tRNA(Val) + 436 L-Prolyl-tRNA(Pro) + 253 L-Tyrosyl-tRNA(Tyr) + 660 L-Aspartyl-tRNA(Asp) + 612 L-Glutamyl-tRNA-Glu + 177 L-Histidyl-tRNA(His) + 566 L-Threonyl-tRNA(Thr) + 107 L-Cysteinyl-tRNA(Cys) + 506 L-Isoleucyl-tRNA(Ile) + 507 Asn-tRNA(Asn) + 330 L-Phenylalanyl-tRNA(Phe) + 125 L-Tryptophanyl-tRNA(Trp) + 505 L-Lysine-tRNA (Lys) <=> 19944 Phosphate + 19944 GDP + 28346 H+ + 253 tRNA(Tyr) + 1083 tRNA(Ala) + 449 tRNA(Arg) + 507 tRNA(Asn) + 660 tRNA(Asp) + 107 tRNA(Cys) + 524 tRNA(Gln) + 612 tRNA-Glu + 934 tRNA(Gly) + 177 tRNA(His) + 506 tRNA(Ile) + 777 tRNA(Leu) + 505 tRNA(Lys) + 257 tRNA(Met) + 330 tRNA(Phe) + 436 tRNA(Pro) + 598 tRNA(Ser) + 566 tRNA(Thr) + 125 tRNA(Trp) + 596 tRNA(Val) + protein for shewanella MR-1 (aerobic growth) (rxn13742)
- Undecaprenyl-diphospho-N-acetylmuramoyl-(N-acetylglucosamine)-L-alanyl-gamma-D-glutamyl-L-lysyl-D-alanyl-D-alanine + L-Alanyl-tRNA <=> H+ + tRNA(Ala) + Undecaprenyl-diphospho-N-acetylmuramoyl-(N-acetylglucosamine)-L-alanyl-gamma-D-glutamyl-L-lysyl-(L-alanyl)-D-alanyl-D-alanine (rxn13996, EC 2.3.2.10)
- L-Alanyl-tRNA + Undecaprenyl-diphospho-N-acetylmuramoyl-(N-acetylglucosamine)-L-alanyl-gamma-D-glutamyl-L-lysyl-(L-alanyl)-D-alanyl-D-alanine <=> H+ + tRNA(Ala) + Undecaprenyl-diphospho-N-acetylmuramoyl-(N-acetylglucosamine)-L-alanyl-gamma-D-glutamyl-L-lysyl-(L-alanyl-L-alanyl)-D-alanyl-D-alanine (rxn14219, EC 2.3.2.-)
- L-Alanyl-tRNA <=> tRNA(Ala) + L-Alanine_biomass (rxn31114)
- L-Alanyl-tRNA <=> tRNA(Ala) + C00041_biomass (rxn31643)
- Phosphatidylglycerol + L-Alanyl-tRNA <=> 3-O-L-Alanyl-1-O-phosphatidylglycerol + tRNA(Ala) (rxn39375)
- UDPMurAc(oyl-L-Ala-D-gamma-Glu-L-Lys-D-Ala-D-Ala) + L-Alanyl-tRNA <=> UDP-N-acetylmuramoyl-L-alanyl-D-glutamyl-N6-(L-alanyl)-L-lysyl-D- alanyl-D-alanine + tRNA(Ala) (rxn39471)
- UDPMurAc(oyl-L-Ala-D-gamma-Glu-L-Lys-D-Ala-D-Ala) + L-Alanyl-tRNA <=> H+ + tRNA(Ala) + UDP-N-acetyl-alpha-D-muramoyl-L-alanyl-gamma-D-glutamyl-N(6)-(L-alanyl)-L-lysyl-D-alanyl-D-alanine (rxn48756)
- H2O + Charged-GLY-tRNAs <=> Glycine + H+ + tRNA(Ala) (rxn53557)
Consumed in:
- ATP + L-Alanine + tRNA(Ala) <=> PPi + AMP + H+ + L-Alanyl-tRNA (rxn06300, EC 6.1.1.7)
- ATP + L-Alanine + tRNA(Ala) <=> PPi + AMP + L-alanyl-tRNA(ala) (rxn11112)